# AP3D1-AP3S1 complex

Organism: Homo sapiens
Source: CORUM
Purification: affinity chromatography technology; two hybrid
Reference: PMID 15469849

Subunits (2):
- AP3D1 (adaptor related protein complex 3 subunit delta 1): AP-3 complex subunit delta-1
- AP3S1 (adaptor related protein complex 3 subunit sigma 1): AP-3 complex subunit sigma-1

Functions: protein targeting; intracellular protein transport; protein transport
